Organism: Homo sapiens

Regulation collected from pathway and interaction resources:
SIK1 (Serine/threonine-protein kinase SIK1) inhibits [this gene product] [HPRD, HPRD-phos, KEGG, PhosphoSite, REACH, SIGNOR, SPIKE, Sparser, Wang, iPTMnet; PMID 15454081, 16306228, 18669648, 16817901, 24529027, 31233505, 32020874, 17145710]
PRKAA2 (5'-AMP-activated protein kinase catalytic subunit alpha-2) inhibits [this gene product] [SIGNOR, dbPTM, iPTMnet; PMID 16148943, 16308421, 20577053, 15454081, 16817901, 18626018]
SIK2 (Serine/threonine-protein kinase SIK2) inhibits [this gene product] [HINT, HPRD, HPRD-phos, KEGG, NCI-PID, PhosphoPoint, PhosphoSite, REACH, SIGNOR, Sparser, Wang, iPTMnet; PMID 15454081, 22462548, 18669648, 16308421, 20577053, 25484640]
PRKAA1+PRKAA2+PRKAB1+PRKAB2+PRKAG1+PRKAG2+PRKAG3 complex inhibits [this gene product] [SIGNOR, SPIKE; PMID 20577053, 21892142, 20864035]
PRKAB1 (5'-AMP-activated protein kinase subunit beta-1) acts on [this gene product] [dbPTM; PMID 15454081, 16817901, 18626018]
SIK3 (Serine/threonine-protein kinase SIK3) inhibits [this gene product] [HPRD, HPRD-phos, PhosphoSite, SIGNOR, SPIKE, Wang, iPTMnet; PMID 15454081, 16306228, 18669648]
MARK2 (Serine/threonine-protein kinase MARK2) acts on [this gene product] [REACH, Sparser, dbPTM, iPTMnet; PMID 24529027, 18626018]
PRKAG2 (5'-AMP-activated protein kinase subunit gamma-2) inhibits [this gene product] [KEGG, SIGNOR; PMID 20577053, 21892142]
COP1+CUL4A+DDB1+DET1+RBX1 complex inhibits [this gene product] [SIGNOR; PMID 17805301]
CREB1 (Cyclic AMP-responsive element-binding protein 1) activates [this gene product] [HuRI, SPIKE; PMID 20730097]
MAPK1 (Mitogen-activated protein kinase 1) acts on [this gene product] [PhosphoSite; PMID 33000695]
PPP3CA (Protein phosphatase 3 catalytic subunit alpha) activates [this gene product] [HPRD, KEGG; PMID 15454081]
PRKAA1 (5'-AMP-activated protein kinase catalytic subunit alpha-1) inhibits [this gene product] [SIGNOR, iPTMnet; PMID 21892142]
TRAF6 (TNF receptor-associated factor 6) inhibits [this gene product] [SIGNOR; PMID 27990298]
Signalling regulators without a cited paper, each activates [this gene product]: CCN1 [KEGG]
Signalling regulators without a cited paper, each acts on [this gene product]: CDK2 [HPRD, PhosphoSite, iPTMnet]
Signalling regulators without a cited paper, each inhibits [this gene product]: PPP4R3C [KEGG]
TCF7L2 (Transcription factor 7-like 2) represses transcription of [this gene product] [ExTRI, NTNU.Curated; PMID 23028378]
Phosphorylation at Ser70 by SIK1 [HPRD, KEA, PhosphoSite, SIGNOR; PMID 16306228, 18669648]; SIK3 [HPRD, PhosphoSite, SIGNOR; PMID 16306228, 18669648]
Phosphorylation at Ser170 by PRKAB1 [SIGNOR; PMID 21892142]; PRKAA2 [SIGNOR; PMID 21892142]; PRKAG2 [SIGNOR; PMID 21892142]; PRKAG1 [SIGNOR; PMID 21892142]; PRKAG3 [SIGNOR; PMID 21892142]; PRKAA1 [SIGNOR; PMID 21892142]; PRKAB2 [SIGNOR; PMID 21892142]
Phosphorylation at Ser171 by SIK1 [HPRD, KEA, PhosphoSite, REACH, SIGNOR, Sparser; PMID 15454081, 18669648, 16306228, 16817901, 24529027, 31233505, 32020874]; PRKAB1 [SIGNOR, dbPTM; PMID 16148943, 16308421, 20577053, 15454081, 16817901, 18626018]; PRKAA2 [SIGNOR, dbPTM; PMID 16148943, 16308421, 20577053, 15454081, 16817901, 18626018]; SIK2 [HPRD, KEA, NCI-PID, PhosphoSite, REACH, SIGNOR, Sparser; PMID 15454081, 18669648, 16308421, 20577053, 25484640]; SIK3 [HPRD, PhosphoSite, SIGNOR; PMID 15454081, 18669648, 16306228]; PRKAG2 [SIGNOR; PMID 20577053]; PRKAG1 [SIGNOR; PMID 20577053]; PRKAG3 [SIGNOR; PMID 20577053]; PRKAA1 [SIGNOR; PMID 20577053]; PRKAB2 [SIGNOR; PMID 20577053]
Ubiquitination at Lys212 by COP1 [SIGNOR; PMID 17805301]; CUL4A [SIGNOR; PMID 17805301]; RBX1 [SIGNOR; PMID 17805301]; DDB1 [SIGNOR; PMID 17805301]; DET1 [SIGNOR; PMID 17805301]
Phosphorylation at Ser238 by MAPK1 [PhosphoSite]
Phosphorylation at Ser274 by MARK2 [dbPTM; PMID 18626018]
Phosphorylation at Ser348 by SIK1 [HPRD, KEA, PhosphoSite, SIGNOR; PMID 16306228]; SIK3 [HPRD, PhosphoSite, SIGNOR; PMID 16306228]
Phosphorylation at Ser433 by CDK2 [HPRD, PhosphoSite]
Ubiquitination at Lys629 by COP1 [SIGNOR; PMID 17805301]; CUL4A [SIGNOR; PMID 17805301]; RBX1 [SIGNOR; PMID 17805301]; DDB1 [SIGNOR; PMID 17805301]; DET1 [SIGNOR; PMID 17805301]
Binding partners, no direction known: NONO [DIP, Lit-BM-17; PMID 18077367]; PPARGC1A [KEGG]; PPARGC1B [KEGG]; YWHAB [DOMINO, HINT, HPRD, IntAct, SPIKE; PMID 15324660, 15454081, 24255178, 33961781, 35271311, 36931259]; YWHAG [DOMINO, HINT, HPRD, IntAct, SPIKE; PMID 15324660, 33961781, 35271311, 36931259, 17353931]; YWHAQ [HINT, SPIKE; PMID 33961781, 35271311, 36931259, 17353931]; YWHAZ [HINT, HPRD; PMID 33961781, 35271311, 36931259, 16306228]

Intercellular roles and location: intracellular
NetPath pathways: Thymic stromal lymphopoietin (TSLP)

Target: CRTC2
Identifier: Q53ET0
Protein name: CREB-regulated transcription coactivator 2